MNXR187105: reaction in the MetaNetX namespace

Reaction: S-adenosyl-L-homocysteine (MNXM1102167) + H(+) (MNXM1) + CPD-18683 (MNXM744193) = S-adenosyl-L-methionine (MNXM1363767) + CPD-18682 (MNXM744270)
Mass and charge balanced.
Compounds:
- S-adenosyl-L-homocysteine (MNXM1102167; chebi:57856), C14H20N6O5S, charge 0, SMILES NC1=NC=NC2=C1N=CN2[C@@H]1O[C@H](CSCC[C@H]([NH3+])C(=O)[O-])[C@@H](O)[C@H]1O
- H(+) (MNXM1; mnx:PROTON), H, charge 1, SMILES [H+]
- CPD-18683 (MNXM744193; seedM:cpd36239), C99H177O18*6, charge 0, SMILES [*]CCCCCCCCCCCCC[C@@H]([*])C[C@@H](C)C[C@@H](C)C[C@@H](C)C(=O)O[C@H](CCCCCCCCCCCCC[*]C1=CC=C(O[C@@H]2O[C@@H](C)[C@H](O)[C@@H](O[C@@H]3O[C@@H](C)[C@H](O)[C@@H](O[C@@H]4O[C@@H](C)[C@@H](O)[C@@H](O)[C@@H]4OC)[C@H]3O)[C@H]2OC)C=C1)C[C@@H](CCCC[C@H](C)[C@@H](C[*])OC)OC(=O)[C@H](C)C[C@H](C)C[C@H](C)C[C@H]([*])CCCCCCCCCCCCC[*]
- S-adenosyl-L-methionine (MNXM1363767; chebi:59789), C15H23N6O5S, charge 1, SMILES C[S+](CC[C@H]([NH3+])C(=O)[O-])C[C@H]1O[C@@H](N2C=NC3=C2N=CN=C3N)[C@H](O)[C@@H]1O
- CPD-18682 (MNXM744270; seedM:cpd36629), C98H175O18*6, charge 0, SMILES [*]CCCCCCCCCCCCC[C@@H]([*])C[C@@H](C)C[C@@H](C)C[C@@H](C)C(=O)O[C@H](CCCCCCCCCCCCC[*]C1=CC=C(O[C@@H]2O[C@@H](C)[C@H](O)[C@@H](O[C@@H]3O[C@@H](C)[C@H](O)[C@@H](O[C@@H]4O[C@@H](C)[C@@H](O)[C@@H](O)[C@@H]4O)[C@H]3O)[C@H]2OC)C=C1)C[C@@H](CCCC[C@H](C)[C@@H](C[*])OC)OC(=O)[C@H](C)C[C@H](C)C[C@H](C)C[C@H]([*])CCCCCCCCCCCCC[*]

The same reaction in each source database:
- ModelSEED rxn46840: S-Adenosyl-L-methionine + CPD-18682 = S-Adenosyl-homocysteine + H+ + CPD-18683
